Protein: FAM50A (family with sequence similarity 50 member A)
Species: Homo sapiens
Database: PhosphoSitePlus regulatory sites
Protein type: DNA-binding
UniProt: Q14320

Modified sites with a known effect (1):
- K5 monomethylation: ___MAQYkGAASEAG | function: molecular association, regulation | protein binding: L3MBTL iso4 (induced) | PMID 23583077
